A lipid-related gene of Caenorhabditis elegans (LIPID MAPS Proteome Database).

Catalytic Activity: A very-long-chain acyl-CoA + malonyl-CoA = CoA + a very-long-chain 3-oxoacyl-CoA + CO(2).
Similarity: Belongs to the ELO family.
GO function: transferase activity (IEA)
GO process: determination of adult lifespan (IMP); fatty acid biosynthetic process (IEA); lipid metabolic process (IMP); multicellular organism growth (IMP); regulation of gene expression (IMP); reproduction (IMP)
GO component: integral component of membrane (IEA)
Domains: ELO family

Together, these records describe elo-2, Protein ELO-2 (Caenorhabditis elegans).